Canstatin inhibits hypoxia-induced apoptosis through activation of integrin/focal adhesion kinase/Akt signaling pathway in H9c2 cardiomyoblasts
Canstatin inhibits hypoxia-induced apoptosis through activation of integrin/focal adhesion kinase/Akt signaling pathway in H9c2 cardiomyoblasts. Hiroki Kanazawa, et al. PLoS One. 2017;12(2):e0173051. PMC5325616, F6

Hypoxia induces the recruitment of integrins to cell membrane and causes apoptosis through the activating caspase-3 cascade. Canstatin inhibits the hypoxia-induced apoptosis through phosphorylation of FAK and Akt by activating αvβ3 and/or αvβ5 integrins in H9c2 cardiomyoblasts.

Possible Homo sapiens genes, matched automatically to the figure's text: AKT2, AKT1, AKT3
